One subsystem of OptFlux repository model iIN800, a genome-scale metabolic model of Saccharomyces cerevisiae S288C: 11 reactions and 9 genes.

1. Serine transacetylase, EC 2.3.1.30
   L-serine_C3H7NO3 + acetyl-CoA_C23H38N7O17P3S => coenzyme A_C21H36N7O16P3S + O-acetyl-L-serine_C5H9NO4  (cytosol)

2. Homoserine O-acetyltransferase, EC 2.3.1.31
   L-homoserine_C4H9NO3 + acetyl-CoA_C23H38N7O17P3S <=> coenzyme A_C21H36N7O16P3S + O-acetyl-L-homoserine_C6H11NO4  (cytosol)
   Genes: MET2

3. Putative cysteine synthase, EC 2.5.1.47
   O-acetyl-L-serine_C5H9NO4 + H2S_H2S => acetate_C2H4O2 + L-cysteine_C3H7NO2S  (cytosol)
   Genes: MCY1

4. Putative cysteine synthase, EC 2.5.1.47
   tRNA(Cys) [mitochondria] + L-cysteine_C3H7NO2S [mitochondria] + ATP_C10H16N5O13P3 [mitochondria] => L-cysteinyl-tRNA(Cys) [mitochondria] + AMP_C10H14N5O7P [cytosol] + diphosphate_H4O7P2 [mitochondria]
   Genes: MCY1

5. Sulfate adenylyltransferase, EC 2.7.7.4
   ATP_C10H16N5O13P3 + sulfate_H2O4S => 5'-adenylyl sulfate_C10H14N5O10PS + diphosphate_H4O7P2  (cytosol)
   Genes: MET3

6. ADP-sulfurylase, EC 2.7.7.5
   ADP_C10H15N5O10P2 + sulfate_H2O4S <=> phosphate_H3O4P + 5'-adenylyl sulfate_C10H14N5O10PS  (cytosol)
   Genes: APA1

7. Adenylyl-sulfate kinase, EC 2.7.1.25
   ATP_C10H16N5O13P3 + 5'-adenylyl sulfate_C10H14N5O10PS => ADP_C10H15N5O10P2 + 3'-phospho-5'-adenylyl sulfate_C10H15N5O13P2S  (cytosol)
   Genes: MET14

8. Phosphoadenosine phosphosulfate reductase, EC 1.8.4.8
   3'-phospho-5'-adenylyl sulfate_C10H15N5O13P2S + thioredoxin dithiol_C6H9NO2S2R2 => thioredoxin disulfide_C6H7NO2S2R2 + sulfite_H2O3S + adenosine 3',5'-bisphosphate_C10H15N5O10P2  (cytosol)
   Genes: MET16

9. 3'(2'),5'-bisphosphate nucleotidase, EC 3.1.3.7
   adenosine 3',5'-bisphosphate_C10H15N5O10P2 => AMP_C10H14N5O7P + phosphate_H3O4P  (cytosol)
   Genes: MET22

10. Sulfite reductase [NADPH] subunit beta, EC 1.8.1.2
   sulfite_H2O3S + 3 NADPH_C21H30N7O17P3 <=> H2S_H2S + 3 NADP(+)_C21H28N7O17P3  (cytosol)
   Genes: MET5

11. Sulfite reductase [NADPH] flavoprotein component, EC 1.8.1.2
   sulfite_H2O3S + 3 NADPH_C21H30N7O17P3 <=> H2S_H2S + 3 NADP(+)_C21H28N7O17P3  (cytosol)
   Genes: MET10

Genes: MCY1, APA1, MET5, MET3, MET2, MET22, MET14, MET16, MET10

Subsystem: Cysteine metabolism